decanoic acid
Oryctolagus cuniculus, Comparative Toxicogenomics Database, MeSH C031071

Interactions in context:
- [CYP2E1 protein co-treated with POR protein] results in increased hydroxylation of decanoic acid (PMID 2292581)
